aflatoxins B2 and G2 biosynthesis (MetaCyc pathway; reactions matched in BKMS-react)

- sterigmatocystin 8-O-methyltransferase (EC 2.1.1.110): S-adenosyl-L-methionine + dihydrosterigmatocystin = S-adenosyl-L-homocysteine + 8-O-methyldihydrosterigmatocystin
   note: natural substrates
   ids: MetaCyc RXN-9501; BRENDA BR50532
- demethylsterigmatocystin 6-O-methyltransferase (EC 2.1.1.109): S-adenosyl-L-methionine + dihydrodemethylsterigmatocystin = S-adenosyl-L-homocysteine + dihydrosterigmatocystin
   note: natural substrates
   ids: MetaCyc RXN-9500; BRENDA BS319593
- no enzyme assigned: Versicolorin B <=> Dihydrodemethylsterigmatocystin
   note: natural substrates, multi-step reaction
   ids: MetaCyc RXN-9499
- no enzyme assigned: Dihydro-O-methylsterigmatocystin <=> Aflatoxin G2
   note: natural substrates
   ids: MetaCyc RXN-9503
- aflatoxin B synthase (EC 1.14.14.117): 8-O-methyldihydrosterigmatocystin + reduced [NADPH-hemoprotein reductase] + dioxygen = aflatoxin B2 + oxidized [NADPH-hemoprotein reductase] + H2O + CO2 + methanol
   note: natural substrates, generic, protein
   ids: MetaCyc RXN-9502
Gene names in square brackets are Swiss-Prot proteins with that EC number.